pomt1 (ZFIN:ZDB-GENE-060929-966)
Organism: Danio rerio
Type: Gene Ontology causal activity model

Annotated activities:
- pomt1 has dolichyl-phosphate-mannose-protein mannosyltransferase activity [PMID 20466645]
- pomt1 acts causally upstream of or within protein O-linked glycosylation via mannose [PMID 20466645]